9Z-3-oxo-octadec-9-enoyl-ACPs (cpd37015) in ModelSEED biochemistry

formula C29H49N2O9PRS, charge -2; SMILES *[NH2+][C@@H](COP(=O)([O-])OCC(C)(C)[C@@H](O)C(=O)NCCC(=O)NCCSC(=O)CC(=O)CCCCC/C=C\CCCCCCCC)C(*)=O

Synonyms: a (9Z)-3-oxo-octadec-9-enoyl-[acp]

MetaCyc 9Z-3-oxo-octadec-9-enoyl-ACPs

Formed in:
- Malonyl-acyl-carrierprotein- + 7Z-hexadec-7-enoyl-ACPs <=> CO2 + H+ + ACP + 9Z-3-oxo-octadec-9-enoyl-ACPs (rxn41764)
- NADP + 3R-9Z-3-hydroxy-octadec-9-enoyl-ACPs <=> NADPH + 9Z-3-oxo-octadec-9-enoyl-ACPs (rxn44324)